(GlcNAc)1 (Rib-ol)1 (*)2 (P)1
KEGG glycan G10560

Properties
* Composition: (GlcNAc)1 (Rib-ol)1 (*)2 (P)1

Comment
* Same as: C04667
